Tired hippocampus: The molecular impact of sleep deprivation on hippocampal function
The tired hippocampus: The molecular impact of sleep deprivation on hippocampal function. Robbert Havekes, et al. Curr Opin Neurobiol. ;44:13-19. PMC5511071, F1

A schematic overview of hippocampal signaling pathways whose modulation by sleep deprivation may contribute to effects on memory formation. Sleep deprivation has been reported to reduce glutamatergic signaling while increasing adenosine levels. Sleep deprivation also attenuates cAMP signaling, CREB-mediated gene transcription, translational processes through mTOR signaling, and structural plasticity through modulation of the PKA-LIMK-cofilin pathway. All of these molecular events are shown in a single connected pathway in order to demonstrate how the effects of sleep deprivation could potentially interact to impact learning and memory. Dashed black lines and blue arrows pointing down indicate attenuation of the signaling pathway. Red lines and upward pointing arrows indicate an increase of the signaling pathway.
